Biased Ghrelin Receptor Signaling and the Dopaminergic System as Potential Targets for Metabolic and Psychological Symptoms of Anorexia Nervosa
Biased Ghrelin Receptor Signaling and the Dopaminergic System as Potential Targets for Metabolic and Psychological Symptoms of Anorexia Nervosa. Mariam S. Khelifa, et al. Front Endocrinol (Lausanne). 2021;12:734547. PMC8503187, F3

Schematic overview of the ghrelin receptor intracellular signal pathways and their known association with Anorexia Nervosa symptoms. Depiction of the current knowledge of the respective Gα-protein and β-arrestin actions regarding the Anorexia Nervosa-associated ghrelin receptor functions. The lack of a connection of a specific intracellular pathway to anxiety and locomotion. Figure was created with BioRender.com.
